Organism: Mus musculus
Source: CORUM 5.0

Subunits:
- Pik3cb
- Pik3r2

Complex: Pik3cb-Pik3r2 complex